OptFlux repository model iAC560: *Valine, leucine, and isoleucine degradation
Organism: Leishmania major strain Friedlin
19 reactions and 15 genes.

1. acetyl-CoA C-acyltransferase (2-Methyl-3-acetoacetyl-CoA), EC 2.3.1.16
   2 Methyl 3 acetoacetyl CoA + CoA -> Acetyl CoA + Propanoyl CoA  (mitochondria)
   Genes: LmjF31.1640 or LmjF23.0690 or LmjF31.1630

2. aldehyde dehydrogenase (NAD), mitochondrial, EC 1.2.1.3
   Acetaldehyde + H2O + NAD+ -> Acetate + 2 H + Nicotinamide adenine dinucleotide reduced  (mitochondria)
   Genes: LmjF25.1120

3. aldehyde dehydrogenase (D-Glucuronolactone, NADH), EC 1.2.1.3
   D Glucurone + 2 H2O + NAD+ -> D Glucarate + 3 H + Nicotinamide adenine dinucleotide reduced  (mitochondria)
   Genes: LmjF25.1120

4. aldehyde dehydrogenase (methylmalonate semialdehyde, NAD), EC 1.2.1.3
   H2O + S Methylmalonate semialdehyde + NAD+ -> 2 H + Methylmalonate + Nicotinamide adenine dinucleotide reduced  (mitochondria)
   Genes: LmjF25.1120

5. aldehyde dehydrogenase (NAD), mitochondrial, EC 1.2.1.3
   H2O + Indole 3 acetaldehyde + NAD+ -> 2 H + Indole 3 acetate + Nicotinamide adenine dinucleotide reduced  (mitochondria)
   Genes: LmjF25.1120 and LmjF25.1120

6. 3-hydroxyisobutyryl-CoA hydrolase, EC 3.1.2.4
   H2O + S 3 Hydroxyisobutyryl CoA -> 3 Hydroxy 2 methylpropanoate + CoA + 2 H  (mitochondria)
   Genes: LmjF32.3670 or LmjF32.3660 or LmjF32.3650

7. isoleucine transaminase, mitochondrial, EC 2.6.1.42
   2 Oxoglutarate + L Isoleucine <-> S 3 Methyl 2 oxopentanoate + L Glutamate  (mitochondria)
   Genes: LmjF27.2030

8. 3-Methyl-2-oxopentanoate:lipoamide oxidoreductase(decarboxylating and acceptor-2-methylpropanoylating), EC 1.2.4.4
   S 3 Methyl 2 oxopentanoate + H + Lipoamide -> S 2 Methylbutanoyl dihydrolipoamide + CO2  (mitochondria)
   Genes: LmjF21.1430

9. S-(2-Methylbutanoyl)-dihydrolipoamide
   S 2 Methylbutanoyl dihydrolipoamide + CoA -> 2 Methylbutanoyl CoA + Dihydrolipoamide  (mitochondria)
   Genes: LmjF05.0180 or LmjF25.0020

10. leucine transaminase, mitochondrial, EC 2.6.1.42
   2 Oxoglutarate + L Leucine <-> 4 Methyl 2 oxopentanoate + L Glutamate  (mitochondria)
   Genes: LmjF27.2030

11. 3-methyl-2-oxobutanoate dehydrogenase (2-methylpropanoyl-transferring)., EC 1.2.4.4
   4 Methyl 2 oxopentanoate + H + Lipoamide -> S 3 Methylbutanoyl dihydrolipoamide + CO2  (mitochondria)
   Genes: LmjF21.1430

12. S-(3-Methylbutanoyl)-dihydrolipoamide
   S 3 Methylbutanoyl dihydrolipoamide + CoA -> Dihydrolipoamide + Isovaleryl CoA  (mitochondria)
   Genes: LmjF25.0020 or LmjF05.0180

13. isovaleryl-coA dehydrogenase, EC 1.3.99.10
   FAD + Isovaleryl CoA -> 3 Methylbut 2 enoyl CoA + FADH2  (mitochondria)
   Genes: LmjF27.0930

14. Methylcrotonoyl-CoA carboxylase, EC 6.4.1.4
   3 Methylbut 2 enoyl CoA + ATP + Bicarbonate -> 3 Methylglutaconyl CoA + ADP + H + Phosphate  (mitochondria)
   Genes: LmjF11.0590 and LmjF31.3130

15. valine transaminase, EC 2.6.1.42
   2 Oxoglutarate + L Valine <-> 3 Methyl 2 oxobutanoate + L Glutamate  (mitochondria)
   Genes: LmjF27.2030

16. 3-Methyl-2-oxobutanoate:lipoamide oxidoreductase(decarboxylating and acceptor-2-methylpropanoylating), EC 1.2.4.4
   3 Methyl 2 oxobutanoate + H + Lipoamide -> S 2 Methylpropanoyl dihydrolipoamide + CO2  (mitochondria)
   Genes: LmjF21.1430

17. S-(2-Methylpropanoyl)-dihydrolipoamide
   S 2 Methylpropanoyl dihydrolipoamide + CoA -> Dihydrolipoamide + Isobutyryl CoA  (mitochondria)
   Genes: LmjF25.0020 or LmjF05.0180

18. methylglutaconyl-CoA hydratase
   3 Methylglutaconyl CoA + H2O <-> Hydroxymethylglutaryl CoA  (cytosol)

19. methylmalonyl-CoA epimerase, EC 5.1.99.1
   R Methylmalonyl CoA <-> S Methylmalonyl CoA  (mitochondria)
   Genes: LmjF26.0020